MNXR133079: aldehyde dehydrogenase (NAD(+))

Reaction: NADH (MNXM10) + p-(dimethylamino)cinnamate (MNXM165053) + H(+) (MNXM1) = 4-dimethylaminocinnamaldehyde (MNXM37740) + NAD(+) (MNXM8) + H2O (WATER)
Mass and charge balanced.
Compounds:
- NADH (MNXM10; chebi:57945), C21H27N7O14P2, charge -2, SMILES NC(=O)C1=CN([C@@H]2O[C@H](COP(=O)([O-])OP(=O)([O-])OC[C@H]3O[C@@H](N4C=NC5=C4N=CN=C5N)[C@H](O)[C@@H]3O)[C@@H](O)[C@H]2O)C=CC1
- p-(dimethylamino)cinnamate (MNXM165053; sabiorkM:21003), C11H13NO2, charge 0, SMILES CN(C)C1=CC=C(/C=C/C(=O)O)C=C1
- H(+) (MNXM1; mnx:PROTON), H, charge 1, SMILES [H+]
- 4-dimethylaminocinnamaldehyde (MNXM37740; chebi:167815), C11H13NO, charge 0, SMILES CN(C)C1=CC=C(/C=C/C=O)C=C1
- NAD(+) (MNXM8; chebi:57540), C21H26N7O14P2, charge -1, SMILES NC(=O)C1=CC=C[N+]([C@@H]2O[C@H](COP(=O)([O-])OP(=O)([O-])OC[C@H]3O[C@@H](N4C=NC5=C4N=CN=C5N)[C@H](O)[C@@H]3O)[C@@H](O)[C@H]2O)=C1
- H2O (WATER; mnx:WATER), H2O, charge 0, SMILES [H]O[H]
EC numbers: 1.2.1.3 (aldehyde dehydrogenase (NAD(+)))

The same reaction in each source database:
- SABIO-RK 6959: NAD+ + H2O + p-(dimethylamino)cinnamaldehyde = NADH + H+ + p-(dimethylamino)cinnamate
